Organism: Escherichia coli
Category: Metabolite Pathway / Metabolic

## Summary
This pathway demonstrates the degradation of extracellular putrescine in E.coli. Putrescine is imported by putrescine transporter (encoded by puuP gene). Putrescine is γ-glutamylated by activation of ATP which generates γ-glutamyl-putrescine, phosphate, and ADP. γ-glutamyl-putrescine is oxidized by gamma-glutamylputrescine oxidoreductase to form γ-glutamyl-γ-butyraldehyde, also produce ammonium and water. Gamma-glutamyl-gamma-aminobutyraldehyde dehydrogenase dehydrogenates γ-glutamyl-γ-butyraldehyde to γ-glutamyl-γ-aminobutyrate, which is then dehydrogenated into γ-Aminobutyric acid and L-Glutamic acid by γ-glutamyl-γ-aminobutyrate hydrolase.

## Reactions and transport
1. Transport: Putrescine [Periplasmic Space] => Putrescine [Cytosol]; transporter: putrescine/spermidine ABC transporter (potD, potA, potB, potC)
2. Adenosine triphosphate [Cytosol] + Water [Cytosol] => Adenosine diphosphate [Cytosol] + Phosphate [Cytosol] + Hydrogen Ion [Cytosol]
3. L-Glutamic acid + Putrescine + Adenosine triphosphate => Adenosine diphosphate + γ-glutamyl-L-putrescine + Hydrogen Ion + Phosphate; catalysed by glutamate-putrescine ligase (puuA); EC 6.3.1.11
4. γ-glutamyl-L-putrescine + Hydrogen Ion + Oxygen => Hydrogen peroxide + Ammonium + γ-Glutamyl-γ-butyraldehyde; catalysed by Gamma-glutamylputrescine oxidoreductase (puuB)
5. Water + NADP + γ-Glutamyl-γ-butyraldehyde => γ-glutamyl-γ-aminobutyrate + 2 Hydrogen Ion + NADPH; catalysed by Gamma-glutamyl-gamma-aminobutyraldehyde dehydrogenase (puuC)
6. γ-glutamyl-γ-aminobutyrate + Water => L-Glutamic acid + γ-Aminobutyric acid; catalysed by γ-glutamyl-γ-aminobutyrate hydrolase (puuD)

## Proteins
Gamma-glutamylputrescine oxidoreductase (puuB, P37906); Gamma-glutamylputrescine synthetase (puuA, P78061); Spermidine/putrescine import ATP-binding protein PotA (potA, P69874); Gamma-glutamyl-gamma-aminobutyrate hydrolase (puuD, P76038); Spermidine/putrescine transport system permease protein potC (potC, P0AFK6); Spermidine/putrescine transport system permease protein potB (potB, P0AFK4); Spermidine/putrescine-binding periplasmic protein (potD, P0AFK9); Gamma-glutamyl-gamma-aminobutyraldehyde dehydrogenase (puuC, P23883)

## Metabolites
Adenosine diphosphate; Adenosine triphosphate; Ammonium; Hydrogen Ion; Hydrogen peroxide; L-Glutamic acid; NADP; NADPH; Oxygen; Phosphate; Putrescine; Water; γ-Aminobutyric acid; γ-Glutamyl-γ-butyraldehyde; γ-glutamyl-L-putrescine; γ-glutamyl-γ-aminobutyrate

## References
PMID 4873311, PMID 9097039, PMID 9278503, PMID 16738553, PMID 15590624, PMID 16499623, PMID 8366082, PMID 1939142, PMID 8905232, PMID 1840553

Pathway: Putrescine Degradation II (SMP0002067, PW002054)